Benzyl benzoate
KEGG compound C12537

[Properties]
  Formula: C14H12O2
  Exact mass: 212.0837
  Mol weight: 212.24

[Reactions]
  Benzoyl-CoA + Benzyl alcohol <=> Benzyl benzoate + CoA (R09528, EC 2.3.1.196)

[Comment]
  Same as: D01138

[Cross-references]
  CAS: 120-51-4
  PubChem: 582927
  KNApSAcK: C00019221
  PDB-CCD: BZM[PDBj]
